A lipid-related gene of Arabidopsis thaliana (LIPID MAPS Proteome Database).

Name of this entry: AT1G79700, AP2-like ethylene-responsive transcription factor WRI4 (Arabidopsis thaliana).